# Gomisin D
KEGG compound C17816

[Properties]
  Formula: C28H34O10
  Exact mass: 530.2152
  Mol weight: 530.56

[Cross-references]
  CAS: 60546-10-3
  PubChem: 163311830
  KNApSAcK: C00000713
